MSI2 (musashi homolog 2 (Drosophila))
Signalling relations curated in SPIKE. Organism: Homo sapiens.

Interacts with: H2AX (IP) [PMID 20000738]; UBR7 (IP) [PMID 16713569]; GORASP2 (IP) [PMID 16713569]; GRB2 (Y2H) [PMID 20936779]